The signaling pathway from an agonist stimulation to integrin activation
Kindlins in FERM adhesion. Nikolay L. Malinin, et al. Blood. 2010 May 20;115(20):4011-4017. PMC2875095, Figure 1

Schematic representation of the signaling pathway from an agonist stimulation to integrin activation. CalDAG GEFI, a GDP/GTP exchange factor specific for Rap small G proteins, and protein kinase C (PKC) activated by a receptor-dependent stimulation of phospholipase C. As a result, Rap1*GTP interaction with RIAM protein (not shown) stimulates talin-1 function in the inside-out pathway. Protein kinase C has been implicated in the signaling as well, although the substrates important for the signaling are currently unknown. Talin-1 and Kindlin FERM domain are shown as spheres with 3 subdomains; the intersecting PH domain in Kindlin is shown as the dark-colored segment.

Text mining of the figure suggests these Homo sapiens genes: PRKCA, FBLIM1, PRKCZ, PLCG1, ILK, TERF2IP, PRKCI, PRKCG, PRKCH, ACTG1, PLCG2, PRKCQ, ACTC1, RASGRP2, ACTA2, PRKD3, ACTG2, PRKCE, PRKCD, PRKCB, ACTB, ACTA1
